serobactin C, serobactin B, serobactin A biosynthetic gene cluster from Herbaspirillum seropedicae SmR1 (MIBiG BGC0000424)

Organism: Herbaspirillum seropedicae SmR1 (NCBI taxon 757424)
Biosynthetic class: NRPS, Type I (release by hydrolysis)
Locus: CP002039.1, positions 2645251-2687402. Evidence linking the locus to the compound: Knock-out studies; Gene expression correlated with compound production
Annotation: completeness complete, quality questionable.

Compounds
- serobactin C: C37H63N7O17, 877.4280 Da; SMILES O=C(NC(C(O)C(O)=O)C(NC(CO)C(NC(C(O)C(O)=O)C(NC(C(C)O)C(NC(CO)C(NC1CCCN(O)C1=O)=O)=O)=O)=O)=O)CCCCCCCCCCCCC; bioactivity: siderophore
- serobactin B: C35H59N7O17, 849.3967 Da; SMILES CCCCCCCCCCCC(NC(C(O)C(O)=O)C(NC(CO)C(NC(C(O)C(O)=O)C(NC(C(C)O)C(NC(CO)C(NC1CCCN(O)C1=O)=O)=O)=O)=O)=O)=O; bioactivity: siderophore
- serobactin A: C33H55N7O17, 821.3654 Da; SMILES CCCCCCCCCC(NC(C(O)C(O)=O)C(NC(CO)C(NC(C(O)C(O)=O)C(NC(C(C)O)C(NC(CO)C(NC1CCCN(O)C1=O)=O)=O)=O)=O)=O)=O; bioactivity: siderophore

Genes, in cluster order
- cirA (Hsero_2337, ADJ63836.1; 832 aa, + strand): TonB-dependent transducer. role: regulation (shown by knock-out)
- pfrI (Hsero_2338, ADJ63837.1; 178 aa, + strand): ferric regulator sigma-24 subunit protein. role: regulation (shown by knock-out)
- Hsero_2339 (ADJ63838.1; 73 aa, + strand): MbtH-like protein. predicted role: biosynthetic, additional
- Hsero_2340 (ADJ63839.1; 249 aa, + strand): thioesterase involved in non-ribosomal peptide biosynthesis protein. predicted role: biosynthetic, additional; domain order Thioesterase
- Hsero_2341 (ADJ63840.1; 226 aa, + strand): 4'-phosphopantetheinyl transferase protein. predicted role: biosynthetic, additional; domain order ACPS; EC 2.7.8.-
- Hsero_2342 (ADJ63841.1; 342 aa, + strand): clavaminic acid synthetase (CAS)-like protein. role: tailoring; domain order TauD
- Hsero_2343 (ADJ63842.1; 9160 aa, + strand): Serobactin synthetase. role: scaffold biosynthesis (shown by knock-out); domain order CAL_domain - PCP - Condensation_LCL - AMP-binding - PCP - Epimerization - TIGR01720 - Condensation_DCL - AMP-binding - PCP - Condensation_LCL - TauD - Condensation_LCL - AMP-binding - PCP - Condensation_LCL - AMP-binding - PCP - Epimerization - TIGR01720 - Condensation_DCL - AMP-binding - PCP - Condensation_DCL - AMP-binding - PCP - Thioesterase
- Hsero_2344 (ADJ63843.1; 317 aa, - strand): esterase/lipase protein. predicted role: biosynthetic, additional; domains Peptidase_S9; EC 3.1.1.-
- fhuA (Hsero_2345, ADJ63844.1; 705 aa, - strand): TonB-dependent Fe3+-serobactin transporter. role: transport (shown by knock-out)
- Hsero_2346 (ADJ63845.1; 443 aa, - strand): L-ornithine N5-monooxygenase protein. role: tailoring; domains Orn_monoox; EC 1.13.12.-
- Hsero_2347 (ADJ63846.1; 334 aa, - strand): acetyltransferases, including N-acetylases of ribosomal proteins. predicted role: biosynthetic, additional; EC 2.3.1.-
- Hsero_2348 (ADJ63847.1; 270 aa, - strand): iron reductase protein
- pvdE (Hsero_2349, ADJ63848.1; 560 aa, + strand): ABC-type siderophore (cyclic peptide) export system protein. role: transport; EC 3.6.3.-

Assembly line
Module 1 on Hsero_2343 (NRPS type1): condensation (LCL) - adenylation selecting 3-hydroxyaspartic acid [Structure-based inference; Sequence-based prediction] - epimerase
Module 2 on Hsero_2343 (NRPS type1): condensation (DCL) - adenylation selecting serine [Structure-based inference; Sequence-based prediction]
Module 3 on Hsero_2343 (NRPS type1): condensation (LCL) - adenylation selecting 3-hydroxyaspartic acid [Structure-based inference; Sequence-based prediction] - hydroxylase
Module 4 on Hsero_2343 (NRPS type1): condensation (LCL) - adenylation selecting threonine [Structure-based inference; Sequence-based prediction] - epimerase
Module 5 on Hsero_2343 (NRPS type1): condensation (DCL) - adenylation selecting serine [Structure-based inference; Sequence-based prediction]
Module 6 on Hsero_2343 (NRPS type1): condensation (DCL) - adenylation selecting N5-hydroxyornithine [Structure-based inference; Sequence-based prediction]

References: PMID 23320867